BCL1/YNL035C (SGD:S000004980)
GO-CAM causal activity model. Organism: Saccharomyces cerevisiae S288C.

Annotated activities:
- BCL1 acts in ribosomal large subunit biogenesis [PMID 41909949]
- BCL1 has protein carrier activity; occurs in nucleolus; part of ribosomal protein import into nucleus [PMID 41909949]
Other statements:
- BCL1 (located in cytosol) [PMID 22932476]
- BCL1 (located in nucleus) [PMID 14562095]
- BCL1 (located in nucleus) [PMID 22842922]
- BCL1 (located in nucleus) [PMID 22932476]